Organism: Homo sapiens

Regulation collected from pathway and interaction resources:
Binding partners, no direction known: SMAD3 [HINT, HPRD, SPIKE; PMID 15527767]

Intercellular roles and location: intracellular, intracellular intercellular related, plasma membrane, transmembrane, transmembrane predicted

Target: JPH3
Identifier: Q8WXH2
Protein name: Junctophilin-3